Organism: Listeria monocytogenes serotype 4a (strain HCC23)

Sub-pathway: menaquinol from 1,4-dihydroxy-2-naphthoate
Step 2 of 2: Demethylmenaquinone methyltransferase, gene menG (LMHCC_0625), UniProt B8DBZ5, EC 2.1.1.163
  a 2-demethylmenaquinol + S-adenosyl-L-methionine = a menaquinol + S-adenosyl-L-homocysteine + H(+) [RHEA:42640]
  Evidence for the pathway: by sequence model

Pathway: menaquinone biosynthesis (quinol/quinone metabolism) in Listeria monocytogenes serotype 4a (strain HCC23).
